Organism: Rhipicephalus sanguineus (Brown dog tick) (Ixodes sanguineus)

Member: Cytochrome c oxidase subunit 1, gene COI, UniProt O99818, EC 7.1.1.9
  4 Fe(II)-[cytochrome c] + O2 + 8 H(+)(in) => 4 Fe(III)-[cytochrome c] + 2 H2O + 4 H(+)(out) [RHEA:11436]
  Cofactors: heme, Cu cation
  Location: Mitochondrion inner membrane; Multi-pass membrane protein
  Evidence for the pathway: by similarity

Pathway: oxidative phosphorylation (energy metabolism) in Rhipicephalus sanguineus (Brown dog tick) (Ixodes sanguineus).
